RHEA:69552: dihydroxyacetone phosphate + L-glutamate = (S)-serinol phosphate + 2-oxoglutarate

Left side:
- dihydroxyacetone phosphate [glycerone phosphate(2−)]: CHEBI:57642; formula C3H5O6P, charge -2; SMILES O=C(CO)COP(=O)([O-])[O-]
- L-glutamate [L-glutamate(1−)]: CHEBI:29985; formula C5H8NO4, charge -1; SMILES [NH3+][C@@H](CCC(=O)[O-])C(=O)[O-]
Right side:
- (S)-serinol phosphate [(S)-serinol phosphate(1−)]: CHEBI:184377; formula C3H9NO5P, charge -1; SMILES [NH3+][C@@H](CO)COP(=O)([O-])[O-]
- 2-oxoglutarate [2-oxoglutarate(2−)]: CHEBI:16810; formula C5H4O5, charge -2; SMILES O=C([O-])CCC(=O)C(=O)[O-]
Reaction SMILES (left to right): O=C(CO)COP(=O)([O-])[O-].[NH3+][C@@H](CCC(=O)[O-])C(=O)[O-]>>[NH3+][C@@H](CO)COP(=O)([O-])[O-].O=C([O-])CCC(=O)C(=O)[O-]
Status: approved, chemically balanced.

Enzymes curated in Swiss-Prot (1 proteins, 1 organisms):
- Campylobacter jejuni subsp. jejuni serotype O:2 (strain ATCC 700819 / NCTC 11168): Cj1437c, Dihydroxyacetone phosphate transaminase Cj1437c (Q0P8H7; experimental; PMID:34505775)

Literature: PMID:34505775
